MNXR113085: 4,4'-diapolycopene,AH2:oxygen oxidoreductase (4,4'-hydroxylating)

Reaction: 4 Reduced acceptor + all-trans-4,4'-diapolycopene + 4 O2 = all-trans-4,4'-diapolycopene-4,4'-dial + 4 Acceptor + 6 H2O
Not balanced or not checked.
Compounds:
- Reduced acceptor (MNXM1102419; keggC:C00030)
- all-trans-4,4'-diapolycopene (MNXM1810; chebi:62449), C30H40, charge 0, SMILES CC(C)=C/C=C/C(C)=C/C=C/C(C)=C/C=C/C=C(C)/C=C/C=C(C)/C=C/C=C(C)C
- O2 (MNXM735438; chebi:15379), O2, charge 0, SMILES O=O
- all-trans-4,4'-diapolycopene-4,4'-dial (MNXM4352; chebi:62450), C30H36O2, charge 0, SMILES C/C(C=O)=C\C=C\C(C)=C\C=C\C(C)=C\C=C\C=C(C)\C=C\C=C(C)\C=C\C=C(/C)C=O
- Acceptor (MNXM8975; keggC:C00028)
- H2O (WATER; mnx:WATER), H2O, charge 0, SMILES [H]O[H]
EC numbers: 1.14.99.44 (diapolycopene oxygenase)

The same reaction in each source database:
- KEGG R09671 (4,4'-diapolycopene,AH2:oxygen oxidoreductase (4,4'-hydroxylating)): 4,4'-Diapolycopene + 4 Reduced acceptor + 4 Oxygen <=> 4,4'-Diapolycopenedial + 4 Acceptor + 6 H2O
